# Non-canonical polycomb repressive complex 1.3, RING2-YAF2-CKIIA1 variant
Organism: Homo sapiens
Complex Portal accession: CPX-2298
Also called: Non-canonical PRC1 complex; ncPRC1.4 complex

Acts as a transcriptional activator. Lacks ubiquitin ligase activity due to the inhibitory phosphorylation of RNF2 at serine 168 by casein kinase 2. The neuronal transcription factor AUTS2, recruits the EP300 transcriptional co-activator to promote gene activation.

Properties: The RNF2 and PCGF component associate through extensive contacts between partially hydrophilic surfaces of their RING fingers, forming a heterodimeric RING ubiquitin ligase.

Gene Ontology: chromatin (GO:0000785); heterochromatin formation (GO:0031507); PRC1 complex (GO:0035102); positive regulation of DNA-templated transcription (GO:0045893)

Components:
the complex Casein kinase II complex, CSNK2A1 variant (CPX-914)
PCGF3 (Polycomb group RING finger protein 3, UniProt Q3KNV8)
YAF2 (YY1-associated factor 2, UniProt Q8IY57)
AUTS2 (Autism susceptibility gene 2 protein, UniProt Q8WXX7)
RNF2 (E3 ubiquitin-protein ligase RING2, UniProt Q99496)

All protein subunits: AUTS2, CSNK2A1, CSNK2B, PCGF3, RNF2, YAF2
EC: 2.7.11.1
Rhea reactions: RHEA:17989, RHEA:46608
Evidence: biological system reconstruction evidence based on inference from background scientific knowledge used in manual assertion (ECO:0005547)
References: PMID 33202645, PMID 35431798, PMID 22325352, PMID 25519132